atp1a2a (ZFIN:ZDB-GENE-001212-6)
GO-CAM causal activity model. Organism: Danio rerio.

Annotated activities:
- atp1a2a acts causally upstream of or within determination of heart left/right asymmetry [PMID 23097043]
- atp1a2a acts causally upstream of or within thigmotaxis [PMID 23097043]
- atp1a2a acts causally upstream of or within skeletal muscle tissue development [PMID 23097043]
- atp1a2a acts causally upstream of or within specification of animal organ axis polarity [PMID 14602677]
- atp1a2a acts causally upstream of or within heart looping [PMID 17442698]
- atp1a2a acts causally upstream of or within determination of left/right symmetry [PMID 17442698]
- atp1a2a acts causally upstream of or within not embryonic heart tube development [PMID 14602677]
- atp1a2a acts causally upstream of or within heart contraction [PMID 23097043]
- atp1a2a acts causally upstream of or within regulation of cytosolic calcium ion concentration [PMID 17442698]
- atp1a2a acts causally upstream of or within fluid transport [PMID 17442698]
- atp1a2a acts causally upstream of or within heart development [PMID 14602677]